The Septal DNA Translocator (S-DNA-T) Family (TC 3.A.12)
========================================================

Transporter Classification Database family. Class 3: Primary Active Transporters; subclass 3.A: P-P-bond-hydrolysis-driven transporters.

During sporulation in Bacillus subtilis, the SpoIIIE protein is believed to form a translocation pore at the leading edge of the nearly closed septum. It then allows passage of the bacterial chromosome across the septum, functioning as a DNA exporter. Thus, it exports DNA from the cell compartment in which it is expressed (Sharp and Pogliano, 2002). When defective, due to mutations in the spoIIIE gene, only the leading portion of the chromosome (near OriC) is successfully translocated across the septum into the forespore compartment. The E. coliFtsK protein is homologous to SpoIIIE, and it can free chromosomes trapped in vegetative septa. It acts at the bacterial septum to couple chromosome segregation to cell division, pumping the DNA through the closing vegetative septum. It has also been shown to function as a DNA motor protein that activates chromosome dimer resolution (Aussel et al., 2002). Homologues of SpoIIIE are involved in cell to cell DNA transfer during plasmid conjugation.

SpoIIIE is expressed constitutively in vegetative B. subtilis cells, and its homologues are found in a wide variety of bacteria, most of which do not sporulate. These proteins may thus function generally as DNA translocation pores in vegetative prokaryotic septa, rather than just in sporulation septa. SpoIIIE plays other roles in membrane fusion during engulfment of the forespore by the mother cell. Marquis et al. (2008) have provided convincing evidence that one function of SpoIIIE is to strip off bound proteins such as RNA polymerase, transcription factors, remodeling proteins off the DNA so naked DNA enters the forespore. They propose that the translocation-stripping activity of SpoIIIE plays a key role in reprogramming developmental gene expression in the forespore.

SpoIIIE and its homologues actively drive DNA transport using a mechanism dependent on ATP hydrolysis. Thus, the carboxy terminal cytoplasmic part of SpoIIIE is a DNA-dependent ATPase. It can track along DNA in the presence of ATP. The amino terminal membrane-embedded part of SpoIIIE (residues 1-175 with four putative TMSs) localizes it to the division septum. During sporulation, SpoIIIE appears to act as a DNA pump that actively moves one of the two replicated chromosomes into the prespore. The presence of homologues in a broad range of bacteria suggests that this mechanism for active transport of DNA is widespread. Burton et al. (2007) demonstrated that the two arms of the chromosome are simultaneously pumped into the forespore. Up to 70 molecules of SpoIIIE are recruited to the site of DNA translocation and assemble into complexes that could contain 12 subunits. Fusion of the septal membranes during cytokinesis precedes DNA translocation. A model for DNA transport in which the transmembrane segments of FtsK/SpoIIIE form linked DNA-conducting channels across the two lipid bilayers of the septum has been proposed (Burton et al., 2007).

SpoIIIE exports DNA with translocation polarity that is governed by the cell-specific regulation of its assembly, but FtsK is a reversible motor for which translocation polarity is governed by its DNA substrate. In differentiating B. subtilis cells, SpoIIIE assembles a complex only in the mother cell, from which DNA is exported. Becker and Pogliano (2007) have shown that altering chromosome architecture by soj-spo0J and racA soj-spo0j mutations allows wild-type SpoIIIE to assemble in the forespore and export the forespore chromosome. The chromosome is exported from the forespore when oriC fails to be trapped in the forespore. Thus, the position of oriC after septation determines which cell will receive the chromosome and which will assemble SpoIIIE.

A single plasmid-encoded protein, the septal DNA translocator TraB, is sufficient to promote conjugal plasmid transfer in mycelial streptomycetes. TraB proteins from plasmids pSG5 of Streptomyces ghanaensis and pSVH1 of Streptomyces venezuelae were characterized. TraB of pSG5 was expressed as a fusion protein with eGFP and found to be localized at the hyphal tips, which indicates that conjugation takes place at the tips of the mating mycelium. The TraB protein of pSVH1 was heterologously expressed with an N-terminal strep-tagII and purified as a soluble protein to near homogeneity. The purified protein was shown to hydrolyse ATP and to bind to a 50 bp non-coding pSVH1 sequence containing a 14 bp direct repeat. The protein-DNA complex was too large to enter an agarose gel, indicating that multimers of TraB were bound to the DNA. Denaturation of the protein-DNA complex released unprocessed plasmid DNA demonstrating that the TraB protein does not possess nicking activity. Thus, conjugal DNA transfer in streptomycetes is mediated by the septal DNA translocator TraB, a plasmid-encoded ATPase that interacts non-covalently with DNA and translocates an unprocessed double-stranded DNA molecule at the hyphal tip into the recipient.

The generalized reaction catalyzed by proteins of the S-DNA-T family may therefore be:

DNA or DNA-protein complex (in one cytoplasmic compartment) + nATP

DNA or DNA-protein complex (in an adjacent cytoplasmic compartment) + nADP + nPi.